An enzyme

## Reaction
  (+)-borneol + NAD+ = (+)-camphor + NADH + H+

## Reactions in KEGG
  (+)-Borneol + NAD+ <=> (+)-Camphor + NADH + H+ (R02944)

## Substrates
  (+)-borneol; NAD+

## Products
  (+)-camphor; NADH; H+

## Pathways
  Monoterpenoid biosynthesis (map00902)
  Biosynthesis of secondary metabolites (map01110)

Name of this enzyme: (+)-borneol dehydrogenase
EC 1.1.1.198
Class: Oxidoreductases > Acting on the CH-OH group of donors > With NAD+ or NADP+ as acceptor
Systematic name: (+)-borneol:NAD+ oxidoreductase
Also called: bicyclic monoterpenol dehydrogenase

## Comment
  NADP+ can also act, but more slowly.

## Orthologs
  (+)-borneol dehydrogenase (BDH, K29065)

## History
  EC 1.1.1.198 created 1984, modified 1990 (EC 1.1.1.182 created 1983, part incorporated 1990)

## References
  Croteau R et al. Biosynthesis of monoterpenes. Partial purfication and characterization of a bicyclic monoterpenol dehydrogenase from sage (Salvia officinalis). Arch Biochem Biophys 188:182-93 (1978) PMID:677891
  Dehal SS and Croteau R. Metabolism of monoterpenes: specificity of the dehydrogenases responsible for the biosynthesis of camphor, 3-thujone, and 3-isothujone. Arch Biochem Biophys 258:287-91 (1987) PMID:3310901
